Regulog: FruR - Streptococcaceae
Species: Streptococcaceae
Database: RegPrecise 3
Biological process: Fructose utilization
Effector: Fructose-6-phosphate
Regulator family: DeoR
Regulator type: Transcription factor
Regulation mode: repressor
Genomes: Streptococcus pyogenes M1 GAS (3 genes); Streptococcus pneumoniae TIGR4 (3 genes); Streptococcus agalactiae 2603V/R (3 genes); Streptococcus mutans UA159 (3 genes); Streptococcus uberis 0140J (3 genes); Lactococcus lactis subsp. cremoris SK11 (3 genes); Lactococcus lactis subsp. lactis Il1403 (3 genes); Streptococcus thermophilus CNRZ1066 (8 genes); Streptococcus mitis B6 (3 genes); Streptococcus sanguinis SK36 (3 genes); Streptococcus suis 05ZYH33 (4 genes); Streptococcus gordonii str. Challis substr. CH1 (3 genes); Streptococcus dysgalactiae subsp. equisimilis GGS_124 (3 genes); Streptococcus equi subsp. zooepidemicus MGCS10565 (3 genes); Streptococcus gallolyticus UCN34 (3 genes)
Most common sites: TGATAGATTTTGAAAGAAAA, TGAAAGAAAATGATAAAAAA, TGATAAAAAATGCTTGACTT, TGATAGTTAATGATTGATTT, TGGTAGAATTTGATAGATTT, TGATAGATTTTGAAAGATTA

Regulated gene orthologs, most conserved first:
- fruR (Fructose utilization transcriptional regulator FruR, DeoR family): 15 of 15 genomes (SPy0853, SP_0875, SAG1348, SMU.870, SUB0748, LACR_1031, L0031, str0399, smi_1359, SSA_1080, SSU05_0822, SGO_1111, SDEG_0811, Sez_1106, GALLO_1319)
- fruB (1-phosphofructokinase (EC 2.7.1.56)): 15 of 15 genomes (SPy0854, SP_0876, SAG1347, SMU.871, SUB0749, LACR_1032, L0032, str0400, smi_1358, SSA_1081, SSU05_0823, SGO_1112, SDEG_0812, Sez_1105, GALLO_1318)
- fruA (Fructose-specific PTS, EIIABC component (EC 2.7.1.69)): 15 of 15 genomes (SPy0855, SP_0877, SAG1346, SMU.872, SUB0750, LACR_1033, L185031, str0401, smi_1357, SSA_1082, SSU05_0824, SGO_1113, SDEG_0813, Sez_1104, GALLO_1317)
